Glycogen biosynthesis in Flavobacterium johnsoniae (strain ATCC 17061 / DSM 2064 / JCM 8514 / BCRC 14874 / CCUG 350202 / NBRC 14942 / NCIMB 11054 / UW101) (Cytophaga johnsonae)

Class: Glycan biosynthesis

Member: Glycogen synthase, gene glgA (Fjoh_2742), UniProt A5FG96, EC 2.4.1.21
  [(1->4)-alpha-D-glucosyl](n) + ADP-alpha-D-glucose = [(1->4)-alpha-D-glucosyl](n+1) + ADP + H(+) [RHEA:18189]
  Evidence for the pathway: by sequence model
